Predicted human protein complexes, hu.MAP 2.0, confidence level 5 of 5 (1 is the highest)

Complex 03252: ALDH3A2, ALDH3A1
Complex 03254: FBXO48, GIPC2, RRM2B, RRM1
Complex 03256: SMN1;SMN2, SLC4A1AP, PRKRIP1, SNRNP25, SNRNP70, GEMIN7, GEMIN6, GEMIN2, GEMIN8, GEMIN4, SNRPB, SNRPG, LSM11, LSM10, SNRPE, DDX20, CMTR2, SNRPN, SNRPC, ILDR2, TOE1, SMN1
Complex 03257: GTF2A2, GTF2A1, TBPL1, PTMA, TBP
Complex 03265: PCYT1A, NMNAT1
Complex 03266: CTAGE6, CTAGE1, CTAGE4, CREB1, MIA2
Complex 03271: PPP2R3A, ZNF580, SESTD1, SFRP4, MARCO, FLAD1, LIMD1, LPP
Complex 03274: CCDC71L, NEUROG3, NEUROG2, ZNF100, PKDCC, HES6
Complex 03276: HSD17B12, SLC25A4, SEC61A1, PGRMC2, UQCRC2, SEC63, DDOST, JAGN1, HADHB, MAGT1, NOMO1, CISD1, SSR1, SSR4, SSR2, DPM1, CLGN, RPN1, TECR
Complex 03282: LAPTM4A, RUSF1
Complex 03289: NADK2, MVD
Complex 03293: INSYN2A, IQSEC1, LRBA
Complex 03295: DHX16, BUD13, GPKOW, ZFR2, ILF2
Complex 03296: SEC24A, SAMHD1, CDC14A, FARSA, MTCL2, FARSB
Complex 03298: DCUN1D4, GADD45A, RAD51D, RAD51B, FBXO33, ARL4C, XRCC2, RGS12
Complex 03307: CHCHD5, FUCA1
Complex 03308: PHF19, NRBP2, EZH1
Complex 03314: TEKT2, NLK
Complex 03315: FBXO44, SDAD1, CDK12, CDK13, CCNK
Complex 03319: PCDH18, PCDH20
Complex 03324: GRPEL1, TRIM45, AARSD1, PALLD, ALMS1, ALDOB, IMPA2, MGME1
Complex 03330: B4GALNT4, ANTXR1, LRRTM4, PILRB, INSL5, PILRA, NID2
Complex 03332: GLCCI1, DYNLL1, FBXO30, ZNF609, TLK2, TLK1, EML3
Complex 03333: DNAAF11, SCRIB
Complex 03338: AP1S3, ASAH1, AAGAB
Complex 03343: TINAGL1, HSPG2, CD59
Complex 03344: ATP5IF1, CFL2, ECI2, MRI1, ECH1
Complex 03346: PTTG1IP, SNAP23, STX16, EHD3, STX7
Complex 03348: RAB11FIP2, RAB11FIP5, RAB11FIP1, SH3BP5, S100A3, OR51E2, RAB11B, RAB11A, CALHM4, RAB25, VSIG8
Complex 03350: ENTREP3, ADGRL1, ABCD4, HECW1, WWOX, ST7L, SMO
Complex 03353: PRPF38B, LUC7L2, UBE2O, LUC7L, SRPK2, SRPK1, PRP4K, CHCHD2P9
Complex 03356: ATP13A3, RANGRF, RGPD8, NEMP2, RAN
Complex 03359: NUBP2, NUBP1, QPCT
Complex 03362: MRPL37, SPRED2, SNUPN, PDP1
Complex 03363: GALNT18, LYZL2
Complex 03364: KCNJ5, KCNJ3, ERI3
Complex 03367: CHRND, OCA2, FICD
Complex 03372: SLC15A1, SMIM20, TAMM41
Complex 03374: SMCHD1, PRR20C, LRIF1, CARD8, EPDR1, ERC1, TSHB
Complex 03375: TEX28;TEX28P1;TEX28P2, TMCC1, TMCC3